nanangenines biosynthetic gene cluster (FunBGCs FBGC00150)

Organism: Aspergillus nanangensis MST-FP2251
Core enzymes: HR-PKS, TC (AstC)

Genes, in cluster order
- FE257_006541 (QGW49095.1): polyketide synthase FE257_006541
- FE257_006542 (QGW49093.1): HAD-like terpene cyclase FE257_006542
- FE257_006543 (QGW49096.1): FAD-dependent monooxygenase FE257_006543
- FE257_006544 (QGW49097.1): cytochrome P450 monooxygenase FE257_006544
- FE257_006545 (QGW49098.1): acyltransferase FE257_006545
- FE257_006546 (QGW49099.1): short-chain dehydrogenase/reductase FE257_006546

References: PMID 31807198, doi:10.3762/bjoc.15.256